Ortholog: sorbitol-6-phosphate 2-dehydrogenase
KEGG ortholog K00068
Symbol: srlD
EC: 1.1.1.140

[Reactions catalysed]
- Sorbitol 6-phosphate + NAD+ <=> beta-D-Fructose 6-phosphate + NADH + H+ (R05607)
- Sorbitol 6-phosphate + NAD+ <=> D-Fructose 6-phosphate + NADH + H+ (R07133)

[Pathways]
- Fructose and mannose metabolism (map00051)
- Metabolic pathways (map01100)

[Functional classification]
- Enzymes > 1. Oxidoreductases > 1.1  Acting on the CH-OH group of donors > 1.1.1  With NAD+ or NADP+ as acceptor > 1.1.1.140  sorbitol-6-phosphate 2-dehydrogenase

[Genes in model organisms]
- Escherichia coli K-12 MG1655: srlD

[Cross-references]
- COG: COG1028
- GO: 0009010

[References]
- Novotny MJ et al. Purification and properties of D-mannitol-1-phosphate dehydrogenase and D-glucitol-6-phosphate dehydrogenase from Escherichia coli. J Bacteriol 159:986-90 (1984) PMID:6384188
- Wehmeier UF and Lengeler JW. Sequence of the sor-operon for L-sorbose utilization from Klebsiella pneumoniae KAY2026. Biochim Biophys Acta 1208:348-51 (1994) PMID:7947968
